NAMPT (Homo sapiens): relations recorded in PathBank
Pathway Commons derived these pairs by rule from the database's reactions. Any PMIDs belong to those reactions, and may not test the pair.

NAMPT catalyses a step that follows the step catalysed by PRPS1L1 [PMID 4328836, 8289818, 16783377].
NAMPT catalyses a step that precedes the step catalysed by HPRT1; PRPS1L1.